Regulated entity: LEFTY2
Type: protein
Organism: Homo sapiens
Identifier: O00292
Protein name: Left-right determination factor 2

Curated causal relations that act on it:
1. POU5F1 (POU domain, class 5, transcription factor 1) increases the expression of LEFTY2 by transcriptional regulation (indirect).
  Evidence (PMID 17068183; Homo sapiens): To enhance our understanding of the molecular basis of this differentiation event in humans, we used a functional genomics approach involving RNA interference-mediated suppression of OCT4 function in a human ESC line and analysis of the resulting transcriptional profiles to identify OCT4-dependent genes in human cells. We detected altered expression of >1,000 genes, including targets regulated directly by OCT4 either positively (NANOG, SOX2, REX1, LEFTB, LEFTA/EBAF DPPA4, THY1, and TDGF1) or negatively (CDX2, EOMES, BMP4, TBX18, Brachyury [T], DKK1, HLX1, GATA6, ID2, and DLX5), as well as targets for the OCT4-associated stem cell regulators SOX2 and NANOG.
2. SOX2/POU5F1 (complex: SOX2, POU5F1) increases the expression of LEFTY2 by transcriptional regulation.
  Evidence (PMID 31583686): Both SOX2 and SOX17 are able to partner with OCT4 and, as a consequence, recognize and bind specific binding motifs.6, 7 In human and mouse ESCs, SOX2/OCT4 bind to canonical motifs (CTTTGTCATGCAAAT-like), which are composite SOX (CATTGTC-like) and OCT (ATGCAAAT-like) motifs This way SOX17 and SOX2 regulate a common set of pluripotency and GC-related genes (PRDM14, DPPA4, TDGF1, NANOG, LIN28A, TRIM71, OTX2, PIM2) (Fig. 6). Additionally, in TCam-2 cells SOX17 binds to compressed motifs or SOX motifs (not bound by SOX2 in ECs), thereby regulating the PGC specifiers PRDM1 and TFAP2C, the GC-related genes NANOS3 and BMP7 and the cancer-related genes MYC and IGF1 (Fig. 6). In 2102EP cells, SOX2 further binds canonical elements or SOX motifs (not bound by SOX17 in TCam-2), regulating additional pluripotency genes (GDF3, LEFTY2, SALL4, SOX2 and POU5F1) (Fig. 6).